Estrogen metabolism pathway in humans
Estrogens and the risk of breast cancer: A narrative review of literature. Khayry Al-Shami, et al. Heliyon. 2023 Sep;9(9):e20224. PMC10559995, F3

Estrogen metabolism pathway in humans. The diagram shows the metabolism of estradiol and other natural estrogens such as estrone and estriol. It demonstrates that conjugation (e.g., sulfation and glucuronidation) occurs in the case of estradiol and metabolites of estradiol that have one or more available hydroxyl (–OH) groups. Catechol and quinone formation from estrone is shown and how the derivatives are reacting with DNA to form depurination DNA adducts (adapted from Ref. [16]).

Candidate Homo sapiens genes, from OCR of the figure and alias matching: COMT, STS, UGT1A3, UGT1A9
